salicylate degradation I

Source: MetaCyc pathway diagram

Identifier: PWY-6183

Processes:
1. 2 H+ + salicylate + O2 + NADH => CO2 + NAD+ + H2O + catechol
   catalysed by: NahG; salicylate monooxygenase; SalA; NahW
